Altretamine Action Pathway (SMP0126639, PW128241)

Organism: Homo sapiens
Category: Metabolite Pathway / Drug Action

Summary
Altretamine, also known as Hexalen, is a novel alkylating agent from the antineoplastic drug class. This drug is used as a palliative treatment for patients with persistent or recurrent ovarian cancer. The precise mechanism of action of the drug is still not completely understood. It is known that following administration, the molecule goes through N-demethylation by the cytochrome P450 monooxygenases in the liver. This generates carbinalamine as an intermediate leading after to the formaldehyde and smaller inactive compounds. When the carbinalamine losses its hydroxy group, it gives the iminium species. This last molecule is the one that probably binds to DNA. This drug is administered as an oral capsule.

Proteins
Cytochrome P450 2A6 (CYP2A6, P11509); Cytochrome P450 2A7 (CYP2A7, P20853); Cytochrome P450 2A13 (CYP2A13, Q16696); Cytochrome P450 2B6 (CYP2B6, P20813); Cytochrome P450 3A7 (CYP3A7, P24462); Cytochrome P450 3A4 (CYP3A4, P08684); Cytochrome P450 3A5 (CYP3A5, P20815); Cytochrome P450 3A43 (CYP3A43, Q9HB55)

Compounds and other labels in the diagram
Aldophosphamide; Altretamine; Apoptosis; Cytosine; Formaldehyde; Guanine; Liver

References
PMID 29126136, PMID 12586589, PMID 14751188, PMID 11302345, PMID 7656502, PMID 9409631, PMID 2726448, PMID 2748347, PMID 2322567, PMID 7668294, PMID 15057824, PMID 11016631, PMID 15063809, PMID 11470993, PMID 15190123, PMID 2573390, PMID 2722762, PMID 11137287